# Carbazole degradation, carbazole => 2-oxopent-4-enoate + anthranilate
KEGG module M00544
Class: Pathway modules > Xenobiotics biodegradation > Aromatics degradation

[Reaction steps]
(1) Carbazole => 2'-Aminobiphenyl-2,3-diol. Carbazole + Oxygen + NADH + H+ <=> 2'-Aminobiphenyl-2,3-diol + NAD+ (R05414, EC 1.14.12.22); catalysed by carbazole 1,9a-dioxygenase (carAa, K15751), carbazole 1,9a-dioxygenase ferredoxin component (carAc, K15752), carbazole 1,9a-dioxygenase ferredoxin reductase component (carAd, K15753). Alternatively: Carbazole + NADPH + H+ + Oxygen <=> 2'-Aminobiphenyl-2,3-diol + NADP+ (R09512, EC 1.14.12.22); catalysed by carbazole 1,9a-dioxygenase (carAa, K15751), carbazole 1,9a-dioxygenase ferredoxin component (carAc, K15752), carbazole 1,9a-dioxygenase ferredoxin reductase component (carAd, K15753).
(2) 2'-Aminobiphenyl-2,3-diol => 2-Hydroxy-6-oxo-(2'-aminophenyl)-hexa-2,4-dienoate. 2'-Aminobiphenyl-2,3-diol + Oxygen <=> 2-Hydroxy-6-oxo-(2'-aminophenyl)-hexa-2,4-dienoate (R05415, EC 1.13.11.-); catalysed by 2'-aminobiphenyl-2,3-diol 1,2-dioxygenase, small subunit (carBa, K15754), 2'-aminobiphenyl-2,3-diol 1,2-dioxygenase, large subunit (carBb, K15755).
(3) 2-Hydroxy-6-oxo-(2'-aminophenyl)-hexa-2,4-dienoate => 2-Hydroxy-2,4-pentadienoate + Anthranilate. 2-Hydroxy-6-oxo-(2'-aminophenyl)-hexa-2,4-dienoate + H2O <=> 2-Hydroxy-2,4-pentadienoate + Anthranilate (R05365, EC 3.7.1.13); catalysed by 2-hydroxy-6-oxo-6-(2'-aminophenyl)hexa-2,4-dienoate hydrolase (carC, K15756).

[Required orthologs, block by block]
(1) complex of carbazole 1,9a-dioxygenase (carAa, K15751) + optionally carbazole 1,9a-dioxygenase ferredoxin component (carAc, K15752) + optionally carbazole 1,9a-dioxygenase ferredoxin reductase component (carAd, K15753)
(2) complex of 2'-aminobiphenyl-2,3-diol 1,2-dioxygenase, small subunit (carBa, K15754) + 2'-aminobiphenyl-2,3-diol 1,2-dioxygenase, large subunit (carBb, K15755)
(3) 2-hydroxy-6-oxo-6-(2'-aminophenyl)hexa-2,4-dienoate hydrolase (carC, K15756)

[Logical definition]
K15751-K15752-K15753 K15754+K15755 K15756

[Pathways]
* Dioxin degradation (map00621)
* Metabolic pathways (map01100)
* Microbial metabolism in diverse environments (map01120)
* Degradation of aromatic compounds (map01220)

[Reaction modules]
* RM011  Dihydroxylation and meta-cleavage of aromatic ring, type 1b
